quercetin-3-gentiotrioside (cpd33841) in ModelSEED biochemistry

formula C33H38O22, charge -2, mass 788.666; SMILES O=c1c(O[C@@H]2O[C@H](CO[C@@H]3O[C@H](CO[C@@H]4O[C@H](CO)[C@@H](O)[C@H](O)[C@H]4O)[C@@H](O)[C@H](O)[C@H]3O)[C@@H](O)[C@H](O)[C@H]2O)c(-c2ccc(O)c(O)c2)oc2cc([O-])cc([O-])c12; InChIKey XXHSUYNZCSBPBG-GZIDCZEMSA-L

MetaCyc CPD-14821

Formed in:
- UDP-glucose + quercetin-3-gentiobioside <=> UDP + H+ + quercetin-3-gentiotrioside (rxn48287)
Consumed in:
- UDP-glucose + quercetin-3-gentiotrioside <=> UDP + H+ + quercetin-3-gentiotetraside (rxn42879)